ACTL6A (Homo sapiens): relations recorded in PhosphoSitePlus

ACTL6A has its phosphorylation controlled by CDK9 [PMID 17081983, 20068231, 20363803, 20860994, 21406692, 21712546 and 20 more].